PDCD4 (programmed cell death 4 (neoplastic transformation inhibitor))
Signalling relations curated in SPIKE. Organism: Homo sapiens.

Upstream: MIR21 inhibits (-) PDCD4 [Chen 2008, PMID 19013014] [Zhu 2008, PMID 18270520] [Frankel 2008, PMID 17991735] [Asangani 2008, PMID 17968323] [Hiyoshi 2009, PMID 19276261] [Pan 2010, PMID 19906824] [Lu 2008, PMID 18372920]
Interacts with: RRP1 (Y2H) [PMID 12054647]; EIF4A2 (IP) [PMID 17353931]; TWIST1 [PMID 19318582]; RPS13 (IP) [PMID 16189514]; RPL5 (IP) [PMID 12054647, 16189514]; RPLP1 (IP) [PMID 16189514]; EIF4G1 [PMID 12054647]; EIF4A1 (IP) [PMID 17353931]